GEM (GTP binding protein overexpressed in skeletal muscle)
Signalling relations curated in SPIKE. Organism: Homo sapiens.

Interacts with: CACNB1 (IP) [PMID 17052716]; TRIM23 (IP) [PMID 16189514]; PDLIM7 (IP) [PMID 16189514, 16713569]